EC 3.1.21.7: deoxyribonuclease V (BRENDA) (part 2 of 2)
Reaction: endonucleolytic cleavage at apurinic or apyrimidinic sites to products with a 5'-phosphate

Lee, C.; Yang, Y.; Goodman, S.; Yu, Y.; Lin, S.; Kao, J.; Tsai, K.; Fang, W. Endonuclease V-mediated deoxyinosine excision repair in vitro (2010), DNA Repair, 9, 1073-1079.
Organisms: Escherichia coli
Protein: several strains, gene nfi
Substrates and products: the enzyme shows the repair reaction in vitro on M13mp18 derived heteroduplexes containing a site-specific deoxyinosine. Unpaired dI/G mismatch resides within the recognition site for XhoI restriction endonucleases, permitting evaluation of repair occurring on deoxyinosine-containing DNA strand
Metals and ions: Mg2+ (required)
Activators (+): ATP (required)
Function: the deoxyinosine-containing heteroduplex is added to a purified system consisting of soluble endonuclease V fusion protein, DNA polymerase I, and DNA ligase, along with the four deoxynucleoside triphosphates. The three proteins alone are sufficient to process the dI lesion efficiently, and the 3'-exonuclease activity of DNA polymerase I is sufficient to remove the dI lesion in this minimum reconstituted assay, overview
Variants: the deoxyinosine-containing heteroduplex is added to a purified system consisting of soluble endonuclease V fusion protein, DNA polymerase I, and DNA ligase, along with the four deoxynucleoside triphosphates. The three proteins alone are sufficient to process the dI lesion efficiently, and the 3'-exonuclease activity of DNA polymerase I is sufficient to remove the dI lesion in this minimum reconstituted assay, overview. Reconstitution of endonuclease V-mediated repair in vitro
pH optimum: 7.6 (endonuclease V incision assay); 7.9 (reconstituted endonuclease V-mediated excision repair assay at)
Temperature optimum: 37 °C (assay at)
Names used: endonuclease V

Mi, R.; Abole, A.; Cao, W. Dissecting endonuclease and exonuclease activities in endonuclease V from Thermotoga maritima (2011), Nucleic Acids Res., 39, 536-544.
Organisms: Thermotoga maritima
Natural substrates and products: endonuclease V is an enzyme that initiates a conserved DNA repair pathway by making an endonucleolytic incision at the 3'-side 1 nt from a deaminated base lesion. But Tma endonuclease V also exhibits inosine-dependent 3'-exonuclease activity and non-specific 5'-exonuclease activity
Substrates and products: cleavage of 50-labeled inosine- and non-inosine-containing substrates
Metals and ions: Mn2+ (required)
Function: physiological function (endonuclease V is an enzyme that initiates a conserved DNA repair pathway by making an endonucleolytic incision at the 3'-side 1 nt from a deaminated base lesion)
Variants: D43A (active site mutant, exhibits minimal non-specific activity); H116T (DNA and Mn2+ binding defective enzyme mutant); H214D (the enzyme mutant is defective in non-specific nuclease activity); H214E (active site mutant, exhibits minimal non-specific activity); construction of enzyme mutants defective in DNA binding and Mn2+ as a metal cofactor. The majority of the binding defective mutants show varying degrees of non-specific activities; Q20A (DNA and Mn2+ binding defective enzyme mutant); R118A (DNA and Mn2+ binding defective enzyme mutant); R205K (DNA and Mn2+ binding defective enzyme mutant)
pH range: 7.4 (assay at)
Temperature optimum: 65 °C (assay at)
Names used: endonuclease V

Kiyonari, S.; Egashira, Y.; Ishino, S.; Ishino, Y. Biochemical characterization of endonuclease V from the hyperthermophilic archaeon, Pyrococcus furiosus (2014), J. Biochem., 155, 325-333.
Organisms: Pyrococcus furiosus
Protein: nfi (Q8U263)
Natural substrates and products: DNA + H2O -> ? (endonuclease V recognizes deoxyinosine and cleaves the second phosphodiester bond on the 3' side of the deaminated base lesion in damaged DNA. The enzyme possesses specific endonuclease activity for the deoxyinosine-containing DNA strand); nicked DNA + H2O -> ?; RNA + H2O -> ? (the enzyme also cleaves inosine-containing RNA strands)
Substrates and products: dsDNA containing deoxyinosine + H2O -> ? (no cleavage activity is detected with the dsDNA containing a T/G mismatch base pair and a dsDNA containing an apurinic site. The enzyme possesses strict substrate specificity to deoxyinosine-containing DNA. The enzyme cleaves inosine-containing RNA strands as well as DNA substrates)
Metals and ions: Mg2+ (activity is stimulated by the presence of Mg2+ or Mn2+ in the reaction buffer, with an optimum at 1 mM Mg2+); Mn2+ (activity is stimulated by the presence of Mg2+ or Mn2+ in the reaction buffer, with an optimum at 1 mM Mg2+)
Inhibitors (-): NaCl (200 mM, complete inhibition)
Function: metabolism (this DNA repair enzyme is also involved in RNA metabolism); physiological function (DNA repair enzyme, may also be involved in RNA metabolism)
Variants: D35A (inactive mutant enzyme)
pH optimum: 8.5
pH range: 7-8.8 (pH 7.0: about 45% of maximal activity, pH 8.8: about 90% of maximal activity)
Temperature optimum: 60 °C (a moderate reaction temperature is used for the biochemical studies, because of the melting temperature of the DNA duplex substrates (Tm = 67ºC)); 90 °C
Temperature range: 60-100 °C (60°C: about 45% of maximal activity, 100°C: about 70% of maximal activity)
Cloning: expression in Escherichia coli
Names used: endo V; endonuclease V; EndoV; PF0987 (locus name); PfuEndoV

Zhang, Z.; Hao, Z.; Wang, Z.; Li, Q.; Xie, W. Structure of human endonuclease V as an inosine-specific ribonuclease (2014), Acta Crystallogr. Sect. D, 70, 2286-2294.
Organisms: Homo sapiens
Protein: ENDOV (Q8N8Q3)
Natural substrates and products: DNA + H2O -> ? (5'-GCTCGGCTICGGACCGAG-3'. Endonuclease V is an inosine-specific nucleases that cleave at the second phosphodiester bond 3' to inosine); single-stranded RNA + H2O -> ? (5'-CUGACUICGGAUCAGGGCC-3'. The enzyme is most active towards single-stranded RNA but is much less active towards other substrates)
Source tissue: HEK-293T cell
Subunits: monomer (1 * 27800, calculated from amino acid sequence); monomer (1 * 28800, SDS-PAGE)
Molecular weight: 27800 Da (1 * 27800, calculated from amino acid sequence); 28800 Da (1 * 28800, SDS-PAGE)
Crystal structure: sitting drop vapor diffusion method, using 19% (w/v) PEG 3350, 0.2 M sodium formate, 0.1 M Tris-HCl pH 7.5 or 1.4 M ammonium sulfate, 0.2 M sodium acetate, 0.1 M Tris-HCl pH 7.5
Cloning: expressed in Escherichia coli BL21(DE3) cells
Purification: Ni-NTA column chromatography, HiTrap heparin column chromatography, and Superdex 200 gel filtration
Names used: endonuclease V; EndoV

Baumann, T.; Arndt, K.; Mueller, K. Directional cloning of DNA fragments using deoxyinosine-containing oligonucleotides and endonuclease V (2013), BMC Biotechnol., 13, 81.
Organisms: Escherichia coli, Thermotoga maritima
Natural substrates and products: DNA + H2O -> ? (the enzyme cleaves the second phosphodiester bond 3' to deoxyinosine) [Escherichia coli, Thermotoga maritima]
Names used: endonuclease V [Escherichia coli, Thermotoga maritima]; EndoV [Escherichia coli, Thermotoga maritima]

Vik, E.S.; Nawaz, M.S.; Strom Andersen, P.; Fladeby, C.; Bjoras, M.; Dalhus, B.; Alseth, I. Endonuclease V cleaves at inosines in RNA (2013), Nat. Commun., 4, 2271.
Organisms: Escherichia coli, Homo sapiens
Protein: ENDOV (Q8N8Q3) [Homo sapiens]
Natural substrates and products: RNA-DNA hybrid + H2O -> ? (the enzyme specifically cleaves the RNA strand of RNA-DNA hybrids. The enzyme is specific for inosine in RNA) [Escherichia coli]; RNA-DNA hybrid + H2O -> ? (the enzyme specifically cleaves the RNA strand of RNA-DNA hybrids. The enzyme is specific for inosine in RNA. The enzyme cleaves an RNA substrate containing inosine in a position corresponding to a biologically important site for deamination in the Gabra-3 transcript of the GABAA neurotransmitter. Further, the enzyme specifically incises transfer RNAs with inosine in the wobble position) [Homo sapiens]
Variants: D35A (inactive) [Escherichia coli]; D52A (inactive) [Homo sapiens]
Names used: endonuclease V [Escherichia coli, Homo sapiens]; EndoV [Escherichia coli, Homo sapiens]

Fladeby, C.; Vik, E.S.; Laerdahl, J.K.; Gran Neurauter, C.; Heggelund, J.E.; Thorgaard, E.; Strom-Andersen, P.; Bjoras, M.; Dalhus, B.; Alseth, I. The human homolog of Escherichia coli endonuclease V is a nucleolar protein with affinity for branched DNA structures (2012), PLoS ONE, 7, e47466.
Organisms: Homo sapiens
Protein: ENDOV (Q8N8Q3)
Natural substrates and products: the enzyme shows affinity for but does not cleave branched DNA substrates like 5'-flap, 3'-flap, pseudo-Y, fork, 3-way junction, and Holliday junction
Localisation: cytoplasm; nucleolus
Source tissue: colon; fibroblast; kidney; liver; lung; ovary; pancreas; prostate gland; stomach; testis (highest expression); urinary bladder; uterine cervix
Variants: Y91A (the mutant has lost its affinity for branched DNA substrates)
Cloning: expressed in Escherichia coli BL21-Codon Plus (DE3)-RIPL cells
Purification: Ni-NTA column chromatography and Superdex 75 gel filtration
Names used: endonuclease V; EndoV

Rosnes, I.; Rowe, A.D.; Vik, E.S.; Forstrom, R.J.; Alseth, I.; Bjoras, M.; Dalhus, B. Structural basis of DNA loop recognition by endonuclease V (2013), Structure, 21, 257-265.
Organisms: Thermotoga maritima
Protein: nfi (Q9X2H9)
Natural substrates and products: DNA + H2O -> ? (the enzyme binds A:TT loops with higher affinity than undamaged DNA)
Function: physiological function (the DNA repair enzyme recognizes and cleaves DNA at deaminated adenine lesions (hypoxanthine) In addition, the enzyme cleaves DNA containing various helical distortions such as loops, hairpins, and flaps)
Variants: D43A (active site mutant)
Crystal structure: in complex with DNA containing one nucleotide A:TT loop, vapor diffusion method, using 15% (w/v) polyethylene glycol 400 and 100 mM MES, pH 6.3
Purification: HiTrap SP column chromatography, and Superdex 75 gel filtration
Names used: endonuclease V; EndoV

Ishino, S.; Makita, N.; Shiraishi, M.; Yamagami, T.; Ishino, Y. EndoQ and EndoV work individually for damaged DNA base repair in Pyrococcus furiosus (2015), Biochimie, 118, 264-269.
Organisms: Pyrococcus furiosus
Protein: nfi (Q8U263)
Natural substrates and products: deoxyinosine-containing deoxyoligonucleotide + H2O -> ? (the enzyme is involved in damaged DNA repair)
Substrates and products: deoxyinosine-containing deoxyoligonucleotide + H2O -> ? (the enzyme hydrolyzes the second phosphodiester bond 3' from deoxyinosine)
Function: physiological function (the enzyme is involved in damaged DNA repair)
Subunits: x * 23580, calculated from sequence, His-tagged enzyme
Molecular weight: 23580 Da (x * 23580, calculated from sequence, His-tagged enzyme)
pH optimum: 8.5
Temperature optimum: 75 °C
Temperature range: 70-80 °C (70°C: about 50% of maximal activity, 80°C: about 35% of maximal activity)
pI: 9.8 (calculated from sequence)
Cloning: overexpression in Escherichia coli
Names used: EndoV; PF0987 (locus name); PfuEndoV

Wang, W.; Peng, F.; Li, W.; Huang, Y.; Nie, Z.; Yao, S. A dual enzymatic amplified strategy for the detection of endonuclease v activity (2015), Anal. Methods, 7, 8453-8458 .
Organisms: Escherichia coli
Substrates and products: a dual enzymatic amplified strategy for the detection of EndoV activity based on a nicking enzyme and a template independent polymerase is developed
Function: physiological function (the enzyme plays important roles in DNA repair. This method exhibits high sensitivity and desirable selectivity)
Names used: EndoV

Su, K.Y.; Lin, L.I.; Goodman, S.D.; Yen, R.S.; Wu, C.Y.; Chang, W.C.; Yang, Y.C.; Cheng, W.C.; Fang, W.H. DNA polymerase I proofreading exonuclease activity is required for endonuclease V repair pathway both in vitro and in vivo (2018), DNA Repair, 64, 59-67 .
Organisms: Escherichia coli, Escherichia coli K12
Protein: nfi (P68739) [Escherichia coli, Escherichia coli K12]
Substrates and products: DNA + H2O -> ? (dI-containing heteroduplex DNAs are constructed, in which the dI resided in a disrupted restriction endonuclease recognition sites of bacteriophage M13mp18 DNA) [Escherichia coli, Escherichia coli K12]
Function: physiological function (DNA polymerase I proofreading exonuclease activity is required for endonuclease V repair pathway) [Escherichia coli]
Names used: nfi [Escherichia coli]

Kim, J.; Tohashi, K.; Iwai, S.; Kuraoka, I. Inosine-specific ribonuclease activity of natural variants of human endonuclease V (2016), FEBS Lett., 590, 4354-4360 .
Organisms: Homo sapiens
Protein: ENDOV (Q8N8Q3)
Substrates and products: deoxyinosine-containing RNA + H2O (32)P-labeled 21-mer RNA substrate with inosine (5'-CUGUAUGAUGIAGAUGCUGAC-3'). EndoV is a deoxyinosine 3'-endonuclease that recognizes DNA containing deoxyinosine, and cleaves the second and third phosphodiester bonds 3' to the damaged base, leaving a nick with 3' hydroxyl and 5' phosphate groups. Human endonuclease V prefers RNA substrates with inosine over DNA substrates with deoxyinosine; products: (not stated)
Function: physiological function adenine bases in DNA, RNA, and nucleotides are deaminated during normal metabolism via hydrolytic and nitrosative reactions. In RNA, the deaminated product inosine is resolved by human endonuclease V
Variants: D201N the mutant enzyme has comparable RNase activity as wild-type enzyme; H141Y the mutant enzyme is catalytically impaired, it generates less than one-third of the cleavage product produced by wild-type, suggesting that individuals homozygous for H141Y may be predisposed to disease; K114R the mutant enzyme has comparable RNase activity as wild-type enzyme; R112Q the mutant enzyme has comparable RNase activity as wild-type enzyme; V29I the mutant enzyme has comparable RNase activity as wild-type enzyme
Molecular weight: 55000 SDS-PAGE

Wang, Y.; Zhang, L.; Zhu, X.; Li, Y.; Shi, H.; Oger, P.; Yang, Z. Biochemical characterization of a thermostable endonuclease V from the hyperthermophilic euryarchaeon Thermococcus barophilus Ch5 (2018), Int. J. Biol. Macromol., 117, 17-24 .
Organisms: Thermococcus barophilus, Thermococcus barophilus Ch5
Protein: A0A0S1X9V3 [Thermococcus barophilus, Thermococcus barophilus Ch5]
Natural substrates and products: DNA + H2O -> ? (endonuclease V is an important enzyme for repairing deoxyinosine in DNA) [Thermococcus barophilus, Thermococcus barophilus Ch5]
Substrates and products: DNA + H2O -> ? (the enzyme exhibits a higher affinity for binding to deoxyinosine-containing DNA than normal DNA) [Thermococcus barophilus, Thermococcus barophilus Ch5]
Metals and ions: Mg2+ (a divalent metal ion is required for the enzyme to cleave DNA, Mn2+ (1 mM) and Mg2+ (1 mM) are optimal) [Thermococcus barophilus]; Mn2+ (a divalent metal ion is required for the enzyme to cleave DNA, Mn2+ (1 mM) and Mg2+ (1 mM) are optimal) [Thermococcus barophilus]
Inhibitors (-): Ca2+ [Thermococcus barophilus]; Co2+ [Thermococcus barophilus]; NaCl (activity is suppressed by high NaCl concentration. When adding 500 mM NaCl in the cleavage reaction, the cleavage efficiency of the enzyme is reduced to be approximately 50%. At NaCl concentrations over 800 mM, only slight endonuclease activity remains) [Thermococcus barophilus]; Zn2+ [Thermococcus barophilus]
Function: physiological function (endonuclease V is an important enzyme for repairing deoxyinosine in DNA) [Thermococcus barophilus]
pH optimum: 7.5-9 [Thermococcus barophilus]
pH range: 6-9 (between pH 6.0 and pH 9.0, the enzyme exhibits more than 86% cleavage efficiency) [Thermococcus barophilus]
Temperature optimum: 70-90 °C [Thermococcus barophilus]
Thermal stability: 100 °C (the enzyme withstands 100°C for 120 min without significant loss of its activity) [Thermococcus barophilus]
Names used: endo V [Thermococcus barophilus]

Nawaz, M.S.; Vik, E.S.; Berges, N.; Fladeby, C.; Bjoras, M.; Dalhus, B.; Alseth, I. Regulation of human endonuclease V activity and relocalization to cytoplasmic stress granules (2016), J. Biol. Chem., 291, 21786-21801 .
Organisms: Homo sapiens
Protein: ENDOV (Q8N8Q3)
Substrates and products: RNA + H2O -> ? (the enzyme cleaves RNA with inosine but not DNA)
Activators (+): polyadenylate-binding protein C1 (the association between polyadenylate-binding protein C1 and hEndoV is RNA dependent. Polyadenylate-binding protein stimulates hEndoV activity and affinity for inosine-containing RNA. Upon cellular stress, polyadenylate-binding protein C1 relocates to cytoplasmic stress granules)
Inhibitors (-): ATP (1 mM ATP almost completely inhibits hEndoV activity. hEndoV cleavage is inhibited by normal intracellular ATP concentrations. The ATP stores inside a cell do not overlay stress granules and it is suggest that hEndoV is redistributed to stress granules as a strategy to create a local environment low in ATP to permit hEndoV activity)
Localisation: cytoplasm (hEndoV both have a cytoplasmic localization. It relocates to cytoplasmic stress granules in cultured human cells upon exposure to various toxic agents. This is a mechanism for the cell to regulate hEndoV activity); stress granule (the enzyme relocates to cytoplasmic stress granules in cultured human cells upon exposure to various toxic agents. This is a mechanism for the cell to regulate hEndoV activity)
Source tissue: HeLa cell
Cloning: HEK 293T cells are transiently transfected with a vector expressing GFP-hEndoVwt
Purification: partial
Names used: EndoV

Ahmadi, A.; Rosnes, I.; Blicher, P.; Diekmann, R.; Schuettpelz, M.; Glette, K.; Torresen, J.; Bjoras, M.; Dalhus, B.; Rowe, A.D. Breaking the speed limit with multimode fast scanning of DNA by endonuclease V (2018), Nat. Commun., 9, 5381 .
Organisms: Thermotoga maritima, Thermotoga maritima ATCC 43589
Protein: nfi (Q9X2H9) [Thermotoga maritima, Thermotoga maritima ATCC 43589]
Function: physiological function (EndoV is a single-conformation and single-binding-site protein that switches between three distinct DNA scanning modes, each with a clear range of activation energy barriers. It is involved in the repair pathways for removing DNA damage) [Thermotoga maritima]
Subunits: monomer [Thermotoga maritima]
Cloning: expression in Escherichia coli BL21 (DE3) [Thermotoga maritima]
Names used: EndoV [Thermotoga maritima]

Zhang, Z.; Jia, Q.; Zhou, C.; Xie, W. Crystal structure of E. coli endonuclease V, an essential enzyme for deamination repair (2015), Sci. Rep., 5, 12754 .
Organisms: Escherichia coli, Escherichia coli O45:K1/S88, Escherichia coli O45:K1/S88/ExPEC
Protein: nfi (B7MIY4) [Escherichia coli, Escherichia coli O45:K1/S88, Escherichia coli O45:K1/S88/ExPEC]
Substrates and products: DNA + H2O -> ? (the enzyme is able to bind to single-stranded, undamaged DNA substrates without sequence specificity, and forms two types of complexes in a metal-independent manner, which may explain the wide spectrum of substrate specificities of EcEndoV) [Escherichia coli, Escherichia coli O45:K1/S88/ExPEC, Escherichia coli O45:K1/S88]; single-stranded DNA + H2O -> ? [Escherichia coli, Escherichia coli O45:K1/S88/ExPEC, Escherichia coli O45:K1/S88]; single-stranded RNA + H2O -> ? [Escherichia coli, Escherichia coli O45:K1/S88/ExPEC, Escherichia coli O45:K1/S88]
Crystal structure: sitting-drop vapor-diffusion method at 25 °C, 2.4 A crystal structure [Escherichia coli]; sitting-drop vapor-diffusion method at 25°C, 2.4 A crystal structure [Escherichia coli]
Names used: EndoV [Escherichia coli]

Nawaz, M.S.; Vik, E.S.; Ronander, M.E.; Solvoll, A.M.; Blicher, P.; Bjoras, M.; Alseth, I.; Dalhus, B. Crystal structure and MD simulation of mouse EndoV reveal wedge motif plasticity in this inosine-specific endonuclease (2016), Sci. Rep., 6, 24979 .
Organisms: Mus musculus
Protein: Endov (Q8C9A2)
Substrates and products: ACUGGACA[rI][rI]U[rI]CUCCGAGG + H2O -> ?; RNA + H2O -> ? (the enzyme is active on RNA substrates containing one or several inosines. It does not cleave at inosines in DNA)
Metals and ions: Mg2+ (best activity at pH 8.5 and 2.5 mM Mg2+)
Inhibitors (-): Mn2+ (at pH 8.5, a Mn2+ concentration of 2.5 mM and higher inhibits activity)
kcat: 0.0026 s-1 for ACUGGACA[rI][rI]U[rI]CUCCGAGG (pH 7.5, 37°C)
Variants: D52A (mutant enzyme totally loses the inosine-RNA incision activity)
pH optimum: 8.5
Cloning: expressed in a modified version of Escherichia coli ER 2566 (ER2566DELTAnfiDELTArnhB) where the endogenous nfi and rnhB genes have been inactivated by transformation with the kanamycin-deletion cassettes derived from the JW5547-1 (nfi::kan) and JW0178-1 (rnhB::kan) strains. For crystallisation, a site specific (D52A) truncated (residues 1-250) mutant of mEndoV is fused to His/MBP in pETM41 is expressed in BL21 CodonPlus(DE3)-RIPL Escherichia coli cells
Names used: EndoV

Garcia-Caballero, D.; Perez-Moreno, G.; Estevez, A.M.; Ruiz-Perez, L.M.; Vidal, A.E.; Gonzalez-Pacanowska, D. Insights into the role of endonuclease V in RNA metabolism in Trypanosoma brucei (2017), Sci. Rep., 7, 8505 .
Organisms: Trypanosoma brucei, Trypanosoma brucei 927, Trypanosoma brucei brucei, Trypanosoma brucei brucei 927/4 GUTat10.1
Protein: Tb10.6k15.3890 (Q38AS1) [Trypanosoma brucei, Trypanosoma brucei 927, Trypanosoma brucei brucei, Trypanosoma brucei brucei 927/4 GUTat10.1]
Natural substrates and products: single-stranded RNA + H2O -> ? (in prokaryotes, endonuclease V (EndoV) can recognize and cleave inosine-containing DNA. In contrast, mammalian EndoVs preferentially cleave inosine-containing RNA, suggesting a role in RNA metabolism for the eukaryotic members of this protein family) [Trypanosoma brucei, Trypanosoma brucei 927]
Substrates and products: DNA + H2O -> ? (the enzyme efficiently processes single-stranded RNA oligonucleotides with inosine, including A to I-edited tRNA-like substrates but exhibits weak activity over DNA, except when a ribonucleotide is placed 3' to the inosine) [Trypanosoma brucei, Trypanosoma brucei 927]; single-stranded RNA + H2O -> ? (the enzyme efficiently processes single-stranded RNA oligonucleotides with inosine, including A to I-edited tRNA-like substrates but exhibits weak activity over DNA, except when a ribonucleotide is placed 3' to the inosine) [Trypanosoma brucei, Trypanosoma brucei 927]; ssRNA rI + H2O -> ? (efficiently processes single-stranded RNA oligonucleotides with inosine, including A to I-edited tRNA like substrates but exhibits weak activity over DNA, except when a ribonucleotide is placed 3' to the inosine) [Trypanosoma brucei brucei, Trypanosoma brucei brucei 927/4 GUTat10.1]
Metals and ions: Mn2+ (high activity at pH 7.5 when using 1 mM MnCl2) [Trypanosoma brucei brucei]
Inhibitors (-): KCl (above 100 mM, strong inhibition) [Trypanosoma brucei brucei]; NaCl (above 100 mM, strong inhibition) [Trypanosoma brucei brucei]
Function: malfunction (RNAi-mediated depletion of TbEndoV results in moderate growth defects in procyclic cells while the two EndoV alleles can be readily knocked out in bloodstream forms) [Trypanosoma brucei]; malfunction (RNAi-mediated depletion of TbEndoV results in moderate growth defects in procyclic cells while the two EndoV alleles can be readily knocked out in bloodstream forms. The enzyme has an important role in RNA metabolism in procyclic forms of the parasite) [Trypanosoma brucei brucei]; physiological function (endonuclease V has an important role in RNA metabolism in procyclic forms of the parasite) [Trypanosoma brucei]
Localisation: cytosol (the enzyme is mainly cytosolic yet upon nutritional stress it redistributes and accumulates in stress granules colocalizing with the DEAD-box helicase TbDhh1) [Trypanosoma brucei, Trypanosoma brucei brucei]; stress granule (the enzyme is mainly cytosolic yet upon nutritional stress it redistributes and accumulates in stress granules colocalizing with the DEAD-box helicase TbDhh1) [Trypanosoma brucei, Trypanosoma brucei brucei]
Molecular weight: 34922 Da (calculated from sequence) [Trypanosoma brucei brucei]
Cloning: the MBP-TbEndoV protein is overexpressed in the Escherichia coli TB1 strain [Trypanosoma brucei brucei]
Names used: EndoV [Trypanosoma brucei brucei]; Tb10.6k15.3890 [Trypanosoma brucei]

Yamamoto, Y.; Terai, T.; Kumachi, S.; Nemoto, N. In vitro construction of large-scale DNA libraries from fragments containing random regions using deoxyinosine-containing oligonucleotides and endonuclease V (2020), ACS Comb. Sci., 22, 165-171.
Organisms: Escherichia coli
Protein: nfi (P68739)
Application: molecular biology (method for construction of DNA libraries based on the use of PCR primers containing a single deoxyinosine (I) residue near their 5' end. Treatment of the PCR products with endonuclease V generates 3' overhangs with customized lengths and sequences, which can be ligated accurately and efficiently with other fragments having exactly complementary overhangs. The method is cost-effective and scalable)

Zheng, X.; Chen, D.; Zhao, Y.; Dai, X.; You, C. Development of an endonuclease V-assisted analytical method for sequencing analysis of deoxyinosine in DNA (2022), Anal. Chem., 94, 11627-11632.
Organisms: Escherichia coli
Protein: nfi (P68739)
Source tissue: commercial preparation
Application: analysis (method to sequence the dI modification site in DNA, which utilizes endonuclease V-dependent deamination repair to specifically label the modification site with biotin-14-dATP. The method allows the affinity enrichment of dI-bearing DNA for sequencing)

Shiraishi, M.; Hidaka, M.; Iwai, S. Endonuclease V from the archaeon Thermococcus kodakarensis is an inosine-specific ribonuclease (2022), Biosci. Biotechnol. Biochem., 86, 313-320.
Organisms: Thermococcus kodakarensis
Protein: nfi (Q5JI47)
Substrates and products: 18-mer RNA oligonucleotide containing inosine + H2O -> ?; 30-mer DNA/RNA containing inosine hybrid + H2O -> ?; EndoV has a strong preference for RNA over DNA and selectively acts on inosine, but not 1-methylinosine; poor substrates: 30-mer dsRNA oligonucleotide containing inosine, 30-mer DNA oligonucleotide containing deoxyinosine, 30-mer DNA containing deoxyinosine/RNA, 30-mer dsDNA oligonucleotide containing deoxyinosine
kcat: 0.0063 s-1 for 30-mer DNA/RNA containing inosine hybrid (pH 7.5, 65°C); 0.035 s-1 for 18-mer RNA oligonucleotide containing inosine (pH 7.5, 65°C)
Cloning: expressed in Escherichia coli
Purification: recombinant protein, purified via heparin, hydroxyapatite and HiTrap SP HP columns

Biswas, P.; Ghosh, R.; Das, M.; Pal, S.; Dam, S. Molecular characterization of EhAK6, an endonuclease V domain-containing aurora kinase protein from Entamoeba histolytica Protein-protein interaction, docking and functional aspect (2021), Curr. Res. Biotechnol., 3, 225-234.
Organisms: Entamoeba histolytica, Entamoeba histolytica ATCC 30459
Protein: EHI_177010 (C4LY26) (cf. EC 2.7.11.1) [Entamoeba histolytica, Entamoeba histolytica ATCC 30459]
Function: physiological function (aurora kinase isoform AK6 contains a C?terminal endonuclease V domain. AK6 interacts with DNA repair proteins and Sir2a, involved in regulating microtubular assembly) [Entamoeba histolytica]
Expression: up-regulated (mRNA expression of AK6 is increased upon UV-C irradiation in wild-type and also in the AK6 over-expressing transformants) [Entamoeba histolytica]
Names used: AK6 [Entamoeba histolytica]; aurora kinase [Entamoeba histolytica]; EHI_177010 [Entamoeba histolytica]

Endo, M.; Kim, J.I.; Shioi, N.A.; Iwai, S.; Kuraoka, I. Arabidopsis thaliana endonuclease V is a ribonuclease specific for inosine-containing single-stranded RNA (2021), Open Biol., 11, 210148.
Organisms: Arabidopsis thaliana
Protein: ENDO5 (F4JJL3)
Substrates and products: 21-mer ssRNA oligonucleotide containing inosine at residue 11 + H2O -> ?; Endo V protein cleaves the second and third phosphodiester bonds, 3' to inosine in single-strand RNA. EndoV does not exhibit any nuclease activity on the ssDNA and dsDNA substrates tested or dsRNA-containing I : U or I : C pairings
Variants: Y100A (mutation bears a mutation in substrate recognition sites, mutant is catalytically impaired)
Subunits: x * 31000, calculated from sequence, x * 57000, SDS-PAGE of recombinant His-tagged GFP-fused protein
Temperature optimum: 20-25 °C
Cloning: expression in Escherichia coli
Purification: recombinant His-tagged GFP-fused protein, purified via two-step affinity purification

Berges, N.; Nawaz, M.S.; Borresdatter Dahl, T.; Hagen, L.; Bjoras, M.; Laerdahl, J.K.; Alseth, I. Complex alternative splicing of human Endonuclease V mRNA, but evidence for only a single protein isoform (2019), PLoS ONE, 14, e0225081.
Organisms: Homo sapiens
Protein: ENDOV (Q8N8Q3) (three complete transcripts exist with open reading frames encoding 282 (Q8N8Q3), 308 and 309 amino acids)
Localisation: cytoplasm; nucleolus
Subunits: transcript variants hENDOV 282, hENDOV 308 and hENDOV 309 comprise all exons encoding the conserved catalytic core. hENDOV 308 and hENDOV 309 transcripts are more abundant than hENDOV 282 transcripts in immortalized cell lines, but not in primary cells. hENDOV 309 binds inosine-containing RNA with stronger affinity than the other isoforms. Mass spectrometry analyses identified peptides corresponding to the hENDOV 309 isoform only
Names used: EndoV

Yin, Y.; Shi, J.; Zhang, L.; Liu, Q.; Gong, Y.; Oger, P.; Liu, X. Biochemical and mutational studies of an endonuclease V from the hyperthermophilic crenarchaeon Sulfolobus islandicus REY15A (2023), World J. Microbiol. Biotechnol., 39, 90.
Organisms: Saccharolobus islandicus, Saccharolobus islandicus Rey15A
Protein: nfi (F0NDK4) [Saccharolobus islandicus, Saccharolobus islandicus Rey15A]
Substrates and products: dsDNA containing hypoxanthine + H2O -> ? [Saccharolobus islandicus, Saccharolobus islandicus Rey15A]; EndoV displays similar efficiencies for cleaving hypoxanthine:T and hypoxanthine:G-containing dsDNA and about 38% of these efficiencies for cleaving hypoxanthine:A containing dsDNA [Saccharolobus islandicus, Saccharolobus islandicus Rey15A]; ssDNA containing hypoxanthine + H2O -> ? [Saccharolobus islandicus, Saccharolobus islandicus Rey15A]
Metals and ions: Mg2+ (activity is dependent on a divalent metal ion, among which Mg2+ is optimal) [Saccharolobus islandicus]; Mn2+ (85% of the activity in presence of Mg2+) [Saccharolobus islandicus]
Inhibitors (-): Co2+ (complete inhibition) [Saccharolobus islandicus]; Cu2+ (complete inhibition) [Saccharolobus islandicus]; EDTA (10 mM, complete inhibition) [Saccharolobus islandicus]; Zn2+ (complete inhibition) [Saccharolobus islandicus]
Function: metabolism (activation energy for cleaving hypoxanthine-containing ssDNA is 9.6 kcal/mol) [Saccharolobus islandicus]
Variants: D189A (residue D189 is involved in both DNA cleavage and DNA binding, mutant displays about 35% of wild-type activity) [Saccharolobus islandicus]; D38A (residue D38 is essential for catalysis, but has no role in DNA binding. Mutation abolishes almost completely the cleavage activity) [Saccharolobus islandicus]; F161A (mutant displays about 100% of wild-type activity) [Saccharolobus islandicus]; F77A (mutant displays about 100% of wild-type activity) [Saccharolobus islandicus]; H103A (mutant displays about 100% of wild-type activity) [Saccharolobus islandicus]; K156A (mutant displays about 100% of wild-type activity) [Saccharolobus islandicus]; Y41A (residue Y41 is involved in both DNA cleavage and DNA binding, mutant displays about 70% of wild-type activity) [Saccharolobus islandicus]
pH optimum: 7-9 [Saccharolobus islandicus]
Temperature optimum: 60 °C (maximum cleavage efficiency at above 60°C) [Saccharolobus islandicus]
Temperature range: 60-90 °C [Saccharolobus islandicus]
Thermal stability: 100 °C (20 min, 28% residual activity) [Saccharolobus islandicus]
Cloning: expression in Eschrichia coli [Saccharolobus islandicus]
Names used: nfi [Saccharolobus islandicus]; SiRe_0242 [Saccharolobus islandicus]